Reaction: Lactose + Sialyl-alpha-(2,3)-lactose <-> Lactose + Sialyllactose (SABIO-RK)

Trypanosoma brucei brucei: exo-alpha-sialidase (EC 3.2.1.18), Q9GSF0. Source: The trans-sialidase from the african trypanosome Trypanosoma brucei (PMID 12071958).
  - Sialyl-alpha-(2,3)-lactose + Lactose => Lactose + Sialyllactose; rate law Michaelis-Menten; recombinant; pH 6.9, 35 °C; concentration(Lactose) 0.002 M, Km(Sialyl-alpha-(2,3)-lactose) 0.00227 M, Vmax 0.0008527 mol s^-1 g^-1, concentration(Sialyl-alpha-(2,3)-lactose) 0.0002 to 0.002 M